Transgenic Tobacco Overexpressing Tea cDNA Encoding Dihydroflavonol 4-Reductase and Anthocyanidin Reductase Induces Early Flowering and Provides Biotic Stress Tolerance
Transgenic Tobacco Overexpressing Tea cDNA Encoding Dihydroflavonol 4-Reductase and Anthocyanidin Reductase Induces Early Flowering and Provides Biotic Stress Tolerance. Vinay Kumar, et al. PLoS One. 2013;8(6):e65535. PMC3688816, F1

The enzymes are: PAL, Phenylalanine ammonia-lyase; C4H, cinnamate 4-hydroxylase; 4CL, 4-coumaroyl CoA-ligase; CHS, chalcone synthase; CHI, chalcone isomerase; F3H flavanone-3-hydroxylase; DFR, dihydroflavonol 4-reductase; LAR, leucoanthocyanidin reductase; ANS, anthocyanin synthase; ANR1, anthocyanin reductase1; ANR2, anthocyanin reductase2; GT, Glucosyl transferase.
